Organism: Rattus norvegicus
Source: iPTMnet
Note: the organism is that of the substrates

Substrates (phosphorylation sites) (1):
- Hspb1 (heat shock protein family B (small) member 1): S86 (UniProt); PMID 16641100

Enzyme: MAPKAPK5
